IFT46 (Homo sapiens): relations recorded in Comparative Toxicogenomics Database
Gene-to-gene relations here were derived automatically, often by joining two papers through a shared chemical. They need not mean that one gene acts on the other.

IFT46 has its expression controlled by INS [PMID 28628672].
IFT46 is affected by (-)-epigallocatechin 3-gallate [PMID 22079256]; 3-isobutyl-1-methyl-7H-xanthine [PMID 28628672]; Arsenic [PMID 25304211]; Resveratrol [PMID 23557933]; all-trans-retinoic acid [PMID 33167477]; atrazine [PMID 22378314]; benzo[a]pyrene [PMID 27901495]; bisphenol F [PMID 28628672]; cadmium atom [PMID 23369406]; cisplatin [PMID 27392435]; copper(II) sulfate [PMID 19549813]; cyclosporin A [PMID 27989131]; dexamethasone [PMID 28628672]; dicrotophos [PMID 28302478]; doxorubicin [PMID 29803840]; formaldehyde [PMID 23649840]; indometacin [PMID 28628672]; leflunomide [PMID 28988120]; methyl methanesulfonate [PMID 23649840]; ozone [PMID 35430440]; potassium chromate [PMID 22079256]; valproic acid [PMID 25979313, 29154799].